D-ribose degradation in Variovorax paradoxus (strain S110)

Class: Carbohydrate metabolism

Sub-pathway: D-ribose 5-phosphate from beta-D-ribopyranose
Step 1 of 2: D-ribose pyranase, gene rbsD (Vapar_4641), UniProt C5CL95, EC 5.4.99.62
  beta-D-ribopyranose = beta-D-ribofuranose [RHEA:25432]
  Location: Cytoplasm
  Function: Catalyzes the interconversion of beta-pyran and beta-furan forms of D-ribose.
  Evidence for the pathway: by sequence model
